# Odesivimab (USAN)
KEGG drug D11921
Also called: Odesivimab-ebgn

Properties:
- Formula: C6506H10024N1720O2030S42
- Exact mass: 146072.2291
- Mol weight: 146162.31
- Type: Peptide Monoclonal antibody
- Sequence: (Heavy chain) EVQLVESGGG LVQPGGSLRL SCAASGFTFS SYDMHWVRQA TGKGLEWVSA IGTAGDTYYP GSVKGRFTIS RENAKNSLYL QMNSLRAGDT AVYYCARTWF GELYFDYWGQ GTLVTVSSAS TKGPSVFPLA PSSKSTSGGT AALGCLVKDY FPEPVTVSWN SGALTSGVHT FPAVLQSSGL YSLSSVVTVP SSSLGTQTYI CNVNHKPSNT KVDKKVEPKS CDKTHTCPPC PAPELLGGPS VFLFPPKPKD TLMISRTPEV TCVVVDVSHE DPEVKFNWYV DGVEVHNAKT KPREEQYNST YRVVSVLTVL HQDWLNGKEY KCKVSNKALP APIEKTISKA KGQPREPQVY LPPSRDELT KNQVSLTCLV KGFYPSDIAV EWESNGQPEN NYKTTPPVLD SDGSFFLYSK LTVDKSRWQQ GNVFSCSVMH EALHNHYTQK SLSLSPGK (Light chain) DIVMTQSPDS LAVSLGERAT INCKSSQSVL YSSNNKNYLA WYQQKPGQPP KLLIYWASTR ESGVPDRFSG SGSGTEFTLT ITSLQAEDVA VYYCQQYYSS PLTFGGGTKV EIKRTVAAPS VFIFPPSDEQ LKSGTASVVC LLNNFYPREA KVQWKVDNAL QSGNSQESVT EQDSKDSTYS LSSTLTLSKA DYEKHKVYAC EVTHQGLSSP VTKSFNRGEC (Disulfide bridge: H22-H95, H145-H201, H221-L220, H227-H'227, H230-H'230, H262-H322, H368-H426, H'22-H'95, H'145-H'201, H'221-L'220, H'262-H'322, H'368-H'426, L23-L94, L140-L200, L'23-L'94, L'140-L'200)

Efficacy:
- Antiviral

Targets:
- Zaire ebolavirus glycoprotein

Pathways of the targets:
- Viral genome structure (ko03230)

Classification:
- Antimicrobials > Antivirals > Entry, fusion or uncoating inhibitor > Ebolavirus glycoprotein

Comment:
- Treatment of Ebola virus disease
- Product (mixture): D11922<US>

Cross-references:
- CAS: 2135632-30-1
- PubChem: 497620334
